L-alanine exporter AlaE (alaE, b2670, UniProt P64550)

Organism: Escherichia coli K-12 MG1655
General function: amino acid export
Specific function: Exports L-alanine.

Gene Ontology:
Function: amino acid export; integral component of membrane; integral component of plasma membrane; L-amino acid efflux transmembrane transporter activity